EC 3.2.1.85: 6-phospho-beta-galactosidase (BRENDA) (part 1 of 2)
Reaction: a 6-phospho-beta-D-galactoside + H2O = 6-phospho-D-galactose + an alcohol
Class: Hydrolases > Glycosylases > Glycosidases, i.e. enzymes that hydrolyse O- and S-glycosyl compounds
Synonyms: 6-phospho-beta-D-galactosidase, beta-D-phosphogalactosidase, beta-D-phosphogalactoside galactohydrolase, beta-Pgal, beta-phosphogalactosidase, BGase-III, Gan1D, LacG1, LacG2, P-beta-gal, P-beta-galactosidase, P-bgal, PBG, PGALase, phospho-beta-galactosidase
KEGG pathways: Galactose metabolism; Starch and sucrose metabolism
BRENDA pathways: metabolism of disaccharids
MetaCyc pathways: lactose and galactose degradation I; lactose degradation III

Protein:
- Lactococcus lactis, Staphylococcus aureus, Lacticaseibacillus casei, Streptococcus mutans, Lactococcus garvieae [Boizet 1988, Breidt 1986, Maeda 1986, Jimeno 1984, Calmes 1979, Hengstenberg 1975, Hengstenberg 1970, Witt 1992, Witt 1993, Staedtler 1995, Wiesmann 1997, Hill 2008, Fortina 2009]
- HP; Lactococcus cremoris, Lactococcus cremoris HP [Johnson 1974]
- JCM 1031; Lactobacillus gasseri, Lactobacillus gasseri JCM 1031 [Suzuki 1996a, Suzuki 1996b]
- L. casei 9595; Lacticaseibacillus casei [Premi 1972]
- Lac+Gal+ mutant CT-1; Klebsiella sp., Klebsiella sp. RE 1755A [Hall 1979]
- strain ATCC 14201; Leptotrichia buccalis [Thompson 2002]
- strain ATCC 824; Clostridium acetobutylicum [Yu 2007]
- strain ATCC33323T, strain JCM1031, strain OLL2836 (high activity), strain OLL2948, strain MEP181R34 (high activity), strain MEP181R35, strain MEP181R36, strain MEP181R40 (strain activity), strain MEP181R41, strain MEP181R42 (low activity), strain MEP181R43, strain MEP181R44 (low activity), strain MEP181R46 (high activity), strain MEP181R47 (low activity), strain MEP181R48, strain MEP181R49 (high activity), strain MEP181R65; Lactobacillus gasseri [Honda 2007]
- strain JCM1132T and strain LA117; Lactobacillus acidophilus [Honda 2007]
- strain JCM1134T, strain MEP181R52, strain MEP181R53, strain MEP181R54 and strain NIAI C-9; Lacticaseibacillus casei [Honda 2007]
- strain JCM2122 (very low activity); Lactobacillus johnsonii, Lactobacillus johnsonii JCM 2122 [Honda 2007]
- strain MEP181R45, strain MEP181R50 and strain MEP181R51; Lactobacillus amylovorus [Honda 2007]
- strain MEP181R55 (very low activity), strain MEP181R56 (low activity); Lactobacillus crispatus [Honda 2007]
- strain MEP181R57 (very low activity) and strain MEP181R58 (very low activity); Limosilactobacillus fermentum [Honda 2007]
- strain OLL2848 (very low activity), strain MEP181R68 (very low activity), strain MEP181R69 (very low activity), strain MEP181R70 (very low activity), strain MEP181R71 (very low activity), strainj MEP181R72 (very low activity), strain MEP181R74 (low activity); Limosilactobacillus mucosae [Honda 2007]
- subsp. casei 64H; Lacticaseibacillus casei [Porter 1988, Lee 1982]
- subsp. lactis, wild-type strains and enzyme-deficient mutant strain IL1403, overview; Lactococcus lactis [Aleksandrzak-Piekarczyk 2005]
- A0A7S8BFT0; Bacillus amyloliquefaciens, Bacillus amyloliquefaciens SW5 [Liu 2021]
- gan1D (W8QF82); Geobacillus stearothermophilus, Geobacillus stearothermophilus T-1 [Lansky 2017]
- gan1D (W8QF82) (gene gan1D); Geobacillus stearothermophilus, Geobacillus stearothermophilus T1 [Lansky 2014]
- lacG (P11546); Lactococcus lactis [Wiesmann 1997, Schulte 2000]
- O06532; Lactobacillus gasseri, Lactobacillus gasseri ATCC 33323 [Honda 2012]

Natural substrates and products:
- physiologic regulation of the pathway, overview; Lactococcus lactis [Aleksandrzak-Piekarczyk 2005]
- lactose + H2O -> D-glucose + D-galactose (existence of an alternative lactose catabolic pathway in the enzyme-deficient mutant strain IL1403 by phospho-beta-galactosidase activity exhibited by BglS, a phospho-beta-glucosidase, the lactose hydrolysis is catalyzed by both phospho-beta-galactosidase and phospho-beta-glucosidase, the latter being the main enzyme in the pathway); Lactococcus lactis [Aleksandrzak-Piekarczyk 2005]
- lactose-6-phosphate + H2O -> D-glucose + beta-D-galactose-6-phosphate; Lacticaseibacillus casei, Lactococcus lactis, Staphylococcus aureus, Klebsiella sp., Klebsiella sp. RE 1755A, Streptococcus mutans, Lactococcus cremoris, Lactococcus cremoris HP, Lactobacillus gasseri, Lactobacillus gasseri JCM 1031, Leptotrichia buccalis [Porter 1988, Boizet 1988, Breidt 1986, Maeda 1986, Jimeno 1984, Lee 1982, Hall 1979, Calmes 1979, Johnson 1974, Premi 1972, Hengstenberg 1970, Witt 1992, Witt 1993, Staedtler 1995, Suzuki 1996a, Suzuki 1996b, Wiesmann 1997, Thompson 2002]
- lactose-6-phosphate + H2O -> D-glucose + beta-D-galactose-6-phosphate (involved in lactose assimilation); Lactococcus lactis [Schulte 2000]

Substrates and products:
- Pyrococcus furiosus beta-glucosidase has been mutated to increase its activity toward galactosides by incorporating residues present in Lactococcus lactis 6-phospho-beta-galactosidase; Lactococcus lactis [Hill 2008]
- the enzyme (BsGal1332) displays relative strict substrate specificity for galactosyl compounds compared with the other phospho-beta-galactosidases; Bacillus amyloliquefaciens, Bacillus amyloliquefaciens SW5 [Liu 2021]
- the enzyme also shows 6-phospho-beta-glucosidase activity, EC 3.2.1.86; Lactobacillus gasseri, Lactobacillus gasseri ATCC 33323 [Honda 2012]
- 2-nitrophenyl beta-D-galactopyranoside 6-phosphate + H2O -> 2-nitrophenyl beta-D-galactopyranose + phosphate; Lactococcus lactis [Aleksandrzak-Piekarczyk 2005]
- 2-nitrophenyl-beta-D-galactopyranoside + H2O -> 2-nitrophenol + beta-D-galactopyranose; Bacillus amyloliquefaciens, Bacillus amyloliquefaciens SW5 [Liu 2021]
- 2-nitrophenyl-beta-D-galactopyranoside 6-phosphate + H2O -> 2-nitrophenol + beta-D-galactose 6-phosphate; Lactobacillus gasseri, Lactobacillus gasseri ATCC 33323 [Honda 2012]
- 2-nitrophenyl-beta-D-galactopyranoside 6-phosphate + H2O -> 2-nitrophenol + beta-D-galactose 6-phosphate (80% of the activity compared to 2-nitrophenyl-beta-D-galactopyranoside); Bacillus amyloliquefaciens, Bacillus amyloliquefaciens SW5 [Liu 2021]
- 4-nitrophenyl 6-phospho-beta-D-galactopyranoside + H2O -> 4-nitrophenol + 6-phospho-beta-D-galactopyranose; Lactococcus lactis [Hill 2008]
- 4-nitrophenyl 6-phospho-beta-D-glucopyranoside + H2O -> 4-nitrophenol + 6-phospho-beta-D-glucopyranose; Lactococcus lactis [Hill 2008]
- 4-nitrophenyl-beta-D-galactopyranoside + H2O -> 4-nitrophenol + beta-D-galactopyranose (147% of the activity compared to 2-nitrophenyl-beta-D-galactopyranoside); Bacillus amyloliquefaciens, Bacillus amyloliquefaciens SW5 [Liu 2021]
- cellobiose-6-phosphate + H2O -> D-glucose-6-phosphate + D-glucose; Geobacillus stearothermophilus, Geobacillus stearothermophilus T-1 [Lansky 2017]
- lactose + H2O -> D-glucose + D-galactose; Lactococcus lactis, Bacillus amyloliquefaciens, Bacillus amyloliquefaciens SW5 [Aleksandrzak-Piekarczyk 2005, Liu 2021]
- lactose 6-phosphate + H2O -> D-glucose + D-galactose 6-phosphate; Clostridium acetobutylicum [Yu 2007]
- lactose-6-phosphate + H2O -> D-glucose + beta-D-galactose-6-phosphate; Lactococcus lactis [Schulte 2000]
- o-nitrophenyl-beta-D-galactopyranoside 6-phosphate + H2O -> o-nitrophenol + beta-D-galactose 6-phosphate; Clostridium acetobutylicum [Yu 2007]
- o-nitrophenyl-beta-D-galactopyranoside 6-phosphate + H2O -> o-nitrophenol + beta-D-galactose-6-phosphate; Staphylococcus aureus, Lactococcus lactis, Lacticaseibacillus casei, Klebsiella sp., Klebsiella sp. RE 1755A, Streptococcus mutans, Lactococcus cremoris, Lactococcus cremoris HP, Lactobacillus gasseri, Lactobacillus gasseri JCM 1031, Leptotrichia buccalis [Breidt 1986, Maeda 1986, Jimeno 1984, Lee 1982, Hall 1979, Calmes 1979, Hengstenberg 1975, Johnson 1974, Premi 1972, Hengstenberg 1970, Witt 1992, Witt 1993, Staedtler 1995, Suzuki 1996a, Suzuki 1996b, Thompson 2002, Schulte 2000]
- o-nitrophenyl-beta-D-galactoside + H2O -> o-nitrophenol + beta-D-galactose; Lactococcus lactis [Schulte 2000]
- o-nitrophenyl-beta-D-glucopyranoside 6-phosphate + H2O -> o-nitrophenol + beta-D-glucose-6-phosphate; Lactococcus lactis [Schulte 2000]
- o-nitrophenyl-beta-D-glucopyranoside 6-phosphate -> o-nitrophenol + beta-D-glucose-6-phosphate (only little activity); Staphylococcus aureus, Lactococcus lactis, Lacticaseibacillus casei [Witt 1993]
- p-nitrophenyl-beta-D-galactopyranoside 6-phosphate + H2O -> p-nitrophenol + beta-D-galactose-6-phosphate; Lactococcus lactis, Staphylococcus aureus, Lacticaseibacillus casei [Boizet 1988, Witt 1993]
- p-nitrophenyl-beta-D-galactopyranoside 6-phosphate + H2O -> p-nitrophenol + beta-D-galactose-6-phosphate (less effective than ortho-form); Lactococcus lactis [Schulte 2000]
- p-nitrophenyl-beta-D-glucopyranoside 6-phosphate + H2O -> p-nitrophenol + beta-D-glucose-6-phosphate (less effective than ortho-form); Lactococcus lactis [Schulte 2000]
- p-nitrophenyl-beta-D-glucopyranoside 6-phosphate -> p-nitrophenol + beta-D-glucose-6-phosphate (only little activity); Staphylococcus aureus, Lactococcus lactis, Lacticaseibacillus casei [Witt 1993]

Metals and ions:
- not required; Leptotrichia buccalis [Thompson 2002]
- Ca2+ (78% of activity at 1 mM CaCl2); Lactobacillus gasseri [Suzuki 1996b]
- Co2+ (14% inhibition at 5 mM); Streptococcus mutans [Calmes 1979]
- Cu2+; Staphylococcus aureus [Hengstenberg 1975]
- Cu2+ (100% inhibition at 5 mM); Streptococcus mutans [Calmes 1979]
- Hg2+; Staphylococcus aureus, Lactobacillus gasseri [Hengstenberg 1975, Hengstenberg 1970, Suzuki 1996a]
- Hg2+ (complete inhibition at 1 mM HgCl2); Lactobacillus gasseri [Suzuki 1996b]
- K+ (5 mM, activation to 102% of control); Bacillus amyloliquefaciens [Liu 2021]
- Li+ (82% of control activity at 2 mM); Lactococcus cremoris [Johnson 1974]
- Mg2+ (74.5% of control activity at 2 mM); Lactococcus cremoris [Johnson 1974]
- Mg2+ (slight inhibition at 1 mM MgCl2); Lactobacillus gasseri [Suzuki 1996b]
- Mn2+; Staphylococcus aureus [Hengstenberg 1970]
- Mn2+ (50% inactivation to 10 mM); Staphylococcus aureus [Hengstenberg 1975]
- Mn2+ (slight inhibition at 1 mM MnCl2); Lactobacillus gasseri [Suzuki 1996b]
- Na+ (slight activation); Bacillus amyloliquefaciens [Liu 2021]
- Zn2+; Lactobacillus gasseri [Suzuki 1996a]
- Zn2+ (57% inhibition at 5 mM); Streptococcus mutans [Calmes 1979]
- Zn2+ (98.4% inhibition at 1 mM ZnSO4); Lactobacillus gasseri [Suzuki 1996b]

Activators (+):
- 2-mercaptoethanol; Lactobacillus gasseri [Suzuki 1996a]
- 2-mercaptoethanol (lower effect on P-beta-gal II than P-beta-gal I); Lactobacillus gasseri [Suzuki 1996b]
- dithiothreitol; Lactobacillus gasseri [Suzuki 1996a]
- dithiothreitol (enhanced activiy after dialysis by addition up to 0.75 mM); Lactococcus cremoris [Johnson 1974]
- EDTA (30% increase of activity); Lactobacillus gasseri [Suzuki 1996a]
- EDTA (slight stimulation to 118.2% by 2 mM); Lactococcus cremoris [Johnson 1974]
- Fe2+ (60% increase of activity); Lactobacillus gasseri [Suzuki 1996a, Suzuki 1996b]
- glutathione; Lactobacillus gasseri [Suzuki 1996a]
- L-cysteine; Lactobacillus gasseri [Suzuki 1996a]
- SDS (5 mM, activation to 149% of control); Bacillus amyloliquefaciens [Liu 2021]

Inhibitors (-):
- 2,4-dinitrophenyl-2-deoxy-2-bromo-beta-D-galactopyranosyl-6-phosphate (fluoro-, chloro- and bromo-derivatives, complete inactivation, most rapidly with fluoro-, followed by chloro- and bromo-derivatives); Staphylococcus aureus [Staedtler 1995]
- 2,4-dinitrophenyl-2-deoxy-2-chloro-beta-D-galactopyranosyl-6-phosphate (fluoro-, chloro- and bromo-derivatives, complete inactivation, most rapidly with fluoro-, followed by chloro- and bromo-derivatives); Staphylococcus aureus [Staedtler 1995]
- 2,4-dinitrophenyl-2-deoxy-2-fluoro-beta-D-galactopyranosyl-6-phosphate (fluoro-, chloro- and bromo-derivatives, complete inactivation, most rapidly with fluoro-, followed by chloro- and bromo-derivatives); Staphylococcus aureus [Staedtler 1995]
- 2-phosphoglycerate (26% inhibition at 4.2 mM); Streptococcus mutans [Calmes 1979]
- Ag+ (5 mM, inhibition to 93% of control); Bacillus amyloliquefaciens [Liu 2021]
- ATP; Leptotrichia buccalis [Thompson 2002]
- ATP (100% inhibition at 2.1 mM); Streptococcus mutans [Calmes 1979]
- Ba2+ (5 mM, inhibition to 84% of control); Bacillus amyloliquefaciens [Liu 2021]
- carboxymethylcellulose (10%, complete inactivation); Bacillus amyloliquefaciens [Liu 2021]
- Co2+ (5 mM, inhibition to 25% of control); Bacillus amyloliquefaciens [Liu 2021]
- Cu2+ (5 mM, complete inactivation); Bacillus amyloliquefaciens [Liu 2021]
- D-fructose-1,6-diphosphate (19% inhibition at 4.2 mM); Streptococcus mutans [Calmes 1979]
- D-fructose-6-phosphate (20% inhibition at 4.2 mM); Streptococcus mutans [Calmes 1979]
- D-galactose-6-phosphate; Klebsiella sp., Staphylococcus aureus [Hall 1979, Witt 1992]
- D-galactose-6-phosphate (55% inhibition at 4.2 mM); Streptococcus mutans [Calmes 1979]
- D-galactose-6-phosphate (competitive inhibition); Lactococcus cremoris [Johnson 1974]
- D-galactose-6-phosphate (competitive inhibition; weak inhibition); Staphylococcus aureus [Witt 1993]
- D-Glucose-6-phosphate (38% inhibition at 4.2 mM); Streptococcus mutans [Calmes 1979]
- D-Glucose-6-phosphate (63% of activity); Lactobacillus gasseri [Suzuki 1996b]
- EDTA (10%, inhibition to 24% of control); Bacillus amyloliquefaciens [Liu 2021]
- ethanol (10%, inhibition to 82% of control); Bacillus amyloliquefaciens [Liu 2021]
- Fe2+ (5 mM, inhibition to 3% of control); Bacillus amyloliquefaciens [Liu 2021]
- Fe3+ (5 mM, inhibition to 15% of control); Bacillus amyloliquefaciens [Liu 2021]
- galactose-6-phosphate; Leptotrichia buccalis [Thompson 2002]
- iodoacetamide; Lactobacillus gasseri [Suzuki 1996a, Suzuki 1996b]
- Isopropanol (10%, inhibition to 74% of control); Bacillus amyloliquefaciens [Liu 2021]
- Mg2+ (5 mM, inhibition to 84% of control); Bacillus amyloliquefaciens [Liu 2021]
- Mn2+ (5 mM, inhibition to 28% of control); Bacillus amyloliquefaciens [Liu 2021]
- N-ethylmaleimide; Lactobacillus gasseri [Suzuki 1996a, Suzuki 1996b]
- p-chloromercuribenzoic acid; Lactobacillus gasseri [Suzuki 1996a, Suzuki 1996b]
- p-hydroxymercuribenzoate (83.4% of control activity at 1 mM, 12.2% at 2 mM); Lactococcus cremoris [Johnson 1974]
- p-nitrophenyl-beta-thiogalactoside 6-phosphate (competitive inhibition); Staphylococcus aureus [Witt 1993]
- p-nitrophenyl-beta-thioglucoside 6-phosphate (competitive inhibition); Staphylococcus aureus [Witt 1993]
- phosphoenolpyruvate (97% inhibition at 1 mM); Streptococcus mutans [Calmes 1979]
- phosphoenolpyruvate (weak inhibition); Leptotrichia buccalis [Thompson 2002]
- Triton X-100 (10%, inhibition to 57% of control); Bacillus amyloliquefaciens [Liu 2021]
- Tween-40 (10%, inhibition to 96% of control); Bacillus amyloliquefaciens [Liu 2021]
- Tween-80 (10%, complete inactivation); Bacillus amyloliquefaciens [Liu 2021]
- Urea (10%, inhibition to 94% of control); Bacillus amyloliquefaciens [Liu 2021]
- Zn2+ (5 mM, inhibition to 68% of control); Bacillus amyloliquefaciens [Liu 2021]

KM:
- 0.04 mM for o-nitrophenyl-beta-D-glucopyranoside 6-phosphate; Lactococcus lactis [Witt 1993]
- 0.09 mM for p-nitrophenyl-6-phospho-beta-D-galactopyranose; Lactococcus lactis [Hill 2008]
- 0.09 mM for p-nitrophenyl-beta-D-galactopyranoside 6-phosphate; Lactococcus lactis [Witt 1993]
- 0.1 mM for p-nitrophenyl-6-phospho-beta-D-glucopyranose; Lactococcus lactis [Hill 2008]
- 0.1 mM for p-nitrophenyl-beta-D-glucopyranoside 6-phosphate; Lactococcus lactis [Witt 1993]
- 0.15 mM for o-nitrophenyl-beta-D-glucopyranoside 6-phosphate; Lacticaseibacillus casei [Witt 1993]
- 0.16 mM for o-nitrophenyl-beta-D-glucopyranoside 6-phosphate; Staphylococcus aureus [Witt 1993]
- 0.19 mM for o-nitrophenyl-beta-D-galactopyranoside 6-phosphate; Streptococcus mutans [Calmes 1979]
- 0.2 mM for p-nitrophenyl-beta-D-galactopyranoside 6-phosphate; Lacticaseibacillus casei [Witt 1993]
- 0.3 mM for p-nitrophenyl-beta-D-galactopyranoside 6-phosphate; Staphylococcus aureus [Witt 1993]
- 0.32 mM for o-nitrophenyl-beta-D-galactoside (wild type enzyme, pH 7.5, room temperature); Lactococcus lactis [Schulte 2000]
- 0.39 mM for p-nitrophenyl-beta-D-galactopyranoside 6-phosphate (wild type enzyme, pH 7.5, room temperature); Lactococcus lactis [Schulte 2000]
- 0.4 mM for o-nitrophenyl-beta-D-galactopyranoside 6-phosphate; Lactococcus lactis [Witt 1993]
- 0.4 mM for p-nitrophenyl-beta-D-glucopyranoside 6 phosphate; Staphylococcus aureus [Witt 1993]
- 0.54 mM for o-nitrophenyl-beta-D-galactopyranoside 6-phosphate (pH 7.5, 37°C); Leptotrichia buccalis [Thompson 2002]
- 0.54 mM for o-nitrophenyl-beta-D-galactopyranoside 6-phosphate (wild type enzyme, pH 7.5, room temperature); Lactococcus lactis [Schulte 2000]
- 0.57 mM for o-nitrophenyl-beta-D-galactoside (K435V/Y437F mutant enzyme, pH 7.5, room temperature); Lactococcus lactis [Schulte 2000]
- 0.59 mM for o-nitrophenyl-beta-D-galactopyranoside 6-phosphate; Lactococcus cremoris [Johnson 1974]
- 0.6 mM for p-nitrophenyl-beta-D-glucopyranoside 6-phosphate; Lacticaseibacillus casei [Witt 1993]
- 0.6-3 mM for o-nitrophenyl-beta-D-galactopyranoside 6-phosphate; Staphylococcus aureus [Hengstenberg 1975, Hengstenberg 1970, Witt 1993]
- 0.6-3 mM for o-nitrophenyl-beta-D-galactopyranoside 6-phosphate (2.0 hybrid with protein A); Staphylococcus aureus [Witt 1992]
- 0.76-0.8 mM for o-nitrophenyl-beta-D-galactopyranoside 6-phosphate; Lactobacillus gasseri [Suzuki 1996a, Suzuki 1996b]
- 1.3-1.59 mM for o-nitrophenyl-beta-D-galactopyranoside 6-phosphate; Lacticaseibacillus casei [Premi 1972, Witt 1993]
- 1.56 mM for o-nitrophenyl-beta-D-glucopyranoside 6-phosphate (wild type enzyme, pH 7.5, room temperature); Lactococcus lactis [Schulte 2000]
- 1.95 mM for lactose (pH 8, 45°C); Bacillus amyloliquefaciens [Liu 2021]
- 18.64 mM for 2-nitrophenyl-beta-D-galactopyranoside (pH 8, 45°C); Bacillus amyloliquefaciens [Liu 2021]
- 2.05 mM for lactose (pH 8, 10°C); Bacillus amyloliquefaciens [Liu 2021]
- 2.3-6 mM for lactose (pH 8, 4°C); Bacillus amyloliquefaciens [Liu 2021]
- 2.86 mM for o-nitrophenyl-beta-D-galactopyranoside 6-phosphate (W429A mutant enzyme, pH 7.5, room temperature); Lactococcus lactis [Schulte 2000]
- 2.99 mM for p-nitrophenyl-beta-D-glucopyranoside 6-phosphate (wild type enzyme, pH 7.5, room temperature); Lactococcus lactis [Schulte 2000]
- 21.53 mM for 2-nitrophenyl-beta-D-galactopyranoside (pH 8, 10°C); Bacillus amyloliquefaciens [Liu 2021]
- 21.53 mM for p-nitrophenyl-beta-D-glucopyranoside 6-phosphate (W429A mutant enzyme, pH 7.5, room temperature); Lactococcus lactis [Schulte 2000]
- 23.68 mM for 2-nitrophenyl-beta-D-galactopyranoside (pH 8, 4°C); Bacillus amyloliquefaciens [Liu 2021]
- 3 mM for o-nitrophenyl-beta-D-galactopyranoside 6-phosphate (with strain CT-1); Klebsiella sp. [Hall 1979]
- 3.1 mM for p-nitrophenyl-beta-D-galactopyranoside 6-phosphate (W429A mutant enzyme, pH 7.5, room temperature); Lactococcus lactis [Schulte 2000]
- 3.8 mM for 2-nitrophenyl-beta-D-galactopyranoside 6-phosphate (pH 6.0, 40°C); Lactobacillus gasseri [Honda 2012]
- 4.89 mM for o-nitrophenyl-beta-D-galactopyranoside 6-phosphate (K435V/Y437F mutant enzyme, pH 7.5, room temperature); Lactococcus lactis [Schulte 2000]
- 5.5 mM for 2-nitrophenyl-beta-D-galactopyranoside 6-phosphate (pH 5.5, 50°C); Lactobacillus gasseri [Honda 2012]
- 7.3 mM for o-nitrophenyl-beta-D-galactopyranoside 6-phosphate (with strain RE1755A); Klebsiella sp. [Hall 1979]
- 9.83 mM for o-nitrophenyl-beta-D-glucopyranoside 6-phosphate (W429A mutant enzyme, pH 7.5, room temperature); Lactococcus lactis [Schulte 2000]

kcat:
- 117.55 s-1 for 2-nitrophenyl-beta-D-galactopyranoside (pH 8, 4°C); Bacillus amyloliquefaciens [Liu 2021]
- 124.45 s-1 for 2-nitrophenyl-beta-D-galactopyranoside (pH 8, 10°C); Bacillus amyloliquefaciens [Liu 2021]
- 134.45 s-1 for 2-nitrophenyl-beta-D-galactopyranoside (pH 8, 45°C); Bacillus amyloliquefaciens [Liu 2021]
- 155.61 s-1 for lactose (pH 8, 4°C); Bacillus amyloliquefaciens [Liu 2021]
- 171.74 s-1 for lactose (pH 8, 10°C); Bacillus amyloliquefaciens [Liu 2021]
- 18 s-1 for p-nitrophenyl-beta-D-galactopyranoside 6-phosphate; Staphylococcus aureus [Witt 1993]
- 198.24 s-1 for lactose (pH 8, 45°C); Bacillus amyloliquefaciens [Liu 2021]
- 2 s-1 for p-nitrophenyl-beta-D-glucopyranoside 6-phosphate; Lacticaseibacillus casei [Witt 1993]
- 206 s-1 for 2-nitrophenyl-beta-D-galactopyranoside 6-phosphate (pH 6.0, 40°C); Lactobacillus gasseri [Honda 2012]
- 22 s-1 for p-nitrophenyl-6-phospho-beta-D-galactopyranose; Lactococcus lactis [Hill 2008]
- 22 s-1 for p-nitrophenyl-beta-D-galactopyranoside 6-phosphate; Lactococcus lactis [Witt 1993]
- 361 s-1 for 2-nitrophenyl-beta-D-galactopyranoside 6-phosphate (pH 5.5, 50°C); Lactobacillus gasseri [Honda 2012]
- 4 s-1 for o-nitrophenyl-beta-D-glucopyranoside 6-phosphate; Lacticaseibacillus casei [Witt 1993]
- 4 s-1 for p-nitrophenyl-beta-D-glucopyranoside 6-phosphate; Staphylococcus aureus [Witt 1993]
- 5 s-1 for p-nitrophenyl-6-phospho-beta-D-glucopyranose; Lactococcus lactis [Hill 2008]
- 5 s-1 for p-nitrophenyl-beta-D-glucopyranoside 6-phosphate; Lactococcus lactis [Witt 1993]
- 57 s-1 for o-nitrophenyl-beta-D-galactopyranoside 6-phosphate; Lacticaseibacillus casei [Witt 1993]
- 63 s-1 for o-nitrophenyl-beta-D-galactopyranoside 6-phosphate; Staphylococcus aureus [Witt 1993]
- 7 s-1 for o-nitrophenyl-beta-D-glucopyranoside 6-phosphate; Lactococcus lactis [Witt 1993]
- 7 s-1 for p-nitrophenyl-beta-D-galactopyranoside 6-phosphate; Lacticaseibacillus casei [Witt 1993]
- 83 s-1 for o-nitrophenyl-beta-D-galactopyranoside 6-phosphate; Lactococcus lactis [Witt 1993]
- 9 s-1 for o-nitrophenyl-beta-D-glucopyranoside 6-phosphate; Staphylococcus aureus [Witt 1993]

kcat/KM:
- 101.66 mM-1 s-1 for lactose (pH 8, 45°C); Bacillus amyloliquefaciens [Liu 2021]
- 4.96 mM-1 s-1 for 2-nitrophenyl-beta-D-galactopyranoside (pH 8, 4°C); Bacillus amyloliquefaciens [Liu 2021]
- 5.78 mM-1 s-1 for 2-nitrophenyl-beta-D-galactopyranoside (pH 8, 10°C); Bacillus amyloliquefaciens [Liu 2021]
- 56 mM-1 s-1 for 2-nitrophenyl-beta-D-galactopyranoside 6-phosphate (pH 6.0, 40°C); Lactobacillus gasseri [Honda 2012]
- 65.94 mM-1 s-1 for lactose (pH 8, 4°C); Bacillus amyloliquefaciens [Liu 2021]
- 7.21 mM-1 s-1 for 2-nitrophenyl-beta-D-galactopyranoside (pH 8, 45°C); Bacillus amyloliquefaciens [Liu 2021]
- 83.78 mM-1 s-1 for lactose (pH 8, 10°C); Bacillus amyloliquefaciens [Liu 2021]
- 93 mM-1 s-1 for 2-nitrophenyl-beta-D-galactopyranoside 6-phosphate (pH 6.0, 40°C); Lactobacillus gasseri [Honda 2012]

Specific activity:
- 0.004 µmol/min/mg (with citrate-grown cell-extracts of CT-1); Klebsiella sp. [Hall 1979]
- 0.032 µmol/min/mg (with lactose-grown cell-extracts of CT-1); Klebsiella sp. [Hall 1979]
- 0.28 µmol/min/mg (o-nitrophenyl-beta-D-galactopyranoside 6-phosphate as substrate, maximum of activity with Streptococcus lactis strain MG1299 after growth on glucose); Lactococcus lactis [Maeda 1986]
- 0.28-0.37 µmol/min/mg (o-nitrophenyl-beta-D-galactopyranoside 6-phosphate as substrate); Lacticaseibacillus casei [Jimeno 1984]
- 1.45 µmol/min/mg (p-nitrophenyl-beta-D-galactopyranoside 6-phosphate as substrate, 35 mM phosphate buffer, pH 6.8); Lactococcus lactis [Boizet 1988]
- 100 µmol/min/mg (maximal activity of hybrid with protein A); Staphylococcus aureus [Witt 1992]
- 2.44 µmol/min/mg (o-nitrophenyl-beta-D-galactopyranoside 6-phosphate as substrate, maximum of activity with Streptococcus lactis strain MG1299 after growth on lactose); Lactococcus lactis [Maeda 1986]
- 20.9 µmol/min/mg (purified enzyme); Streptococcus mutans [Calmes 1979]
- 21.6 µmol/min/mg (purified enzyme with o-nitrophenyl-beta-D-galactopyranoside 6-phosphate as substrate, pH 7.5, 37°C); Leptotrichia buccalis [Thompson 2002]
- 23.8 µmol/min/mg (o-nitrophenyl-beta-D-galactopyranoside 6-phosphate as substrate); Lactococcus cremoris [Johnson 1974]
- 28.9 µmol/min/mg (o-nitrophenyl-beta-D-galactopyranoside 6-phosphate as substrate, maximum of activity); Lacticaseibacillus casei [Premi 1972]
- 38-47 µmol/min/mg (at 30°C); Staphylococcus aureus [Hengstenberg 1975, Hengstenberg 1970]

Function:
- evolution (the enzyme belongs to the glycosyl hydrolase family 1, GH1); Geobacillus stearothermophilus [Lansky 2014]
- metabolism (the enzyms is involved in the metabolic pathway of lactose in Lactbacillus gasseri, overview); Lactobacillus gasseri [Honda 2012]

Expression:
- up-regulated (the enzyme expression is upregulated by D-galactose); Geobacillus stearothermophilus [Lansky 2017]
- up-regulated (the enzyme is induced by growth on lactose, as is the whole lactose catabolic system in Lactococcus garvieae, overview); Lactococcus garvieae [Fortina 2009]

Localisation:
- cytoplasm; Streptococcus mutans [Calmes 1979]
- extracellular; Geobacillus stearothermophilus [Lansky 2014]
- intracellular; Bacillus amyloliquefaciens [Liu 2021]

Source tissue:
- growth condition requirements of mutant strains; Lactococcus lactis [Aleksandrzak-Piekarczyk 2005]
- the enzyme occurs in bacteria grown on diary and milk, but lack in fish isolates, overview; Lactococcus garvieae [Fortina 2009]
- cell culture (activity is induced during growth on lactose but is absent in glucose-grown cells); Clostridium acetobutylicum [Yu 2007]

References:
[Porter 1988] Porter, E.V.; Chassy, B.M. Nucleotide sequence of the beta-D-phosphogalactoside galactohydrolase gene of Lactobacillus casei: comparison to analogous pbg genes of other gram-positive organisms (1988), Gene, 62, 263-276.
[Boizet 1988] Boizet, B.; Villeval, D.; Slos, P.; Novel, M.; Novel, G.; Mercenier, A. Isolation and structural analysis of the phospho-beta-galactosidase gene from Streptococcus lactis Z268 (1988), Gene, 62, 249-261.
[Breidt 1986] Breidt, F.; Stewart, G.C. Cloning and expression of the phospho-beta-galactosidase gene of Staphylococcus aureus in Escherichia coli (1986), J. Bacteriol., 166, 1061-1066.
[Maeda 1986] Maeda, S.; Gasson, M.J. Cloning, expression and location of the Streptococcus lactis gene for phospho-beta-D-galactosidase (1986), J. Gen. Microbiol., 132, 331-340.
[Jimeno 1984] Jimeno, J.; Casey, M.; Hofer, F. The occurence of beta-galactosidase and beta-phosphogalactosidase in Lactobacillus casei strains (1984), FEMS Microbiol. Lett., 25, 275-278.
[Lee 1982] Lee, L.J.; Hansen, J.B.; Jagusztyn-Krynicka, E.K.; Chassy, B.M. Cloning and expression of the beta-D-phosphogalactoside galactohydrolase gene of Lactobacillus casei in Escherichia coli K-12 (1982), J. Bacteriol., 152, 1138-1146.
[Hall 1979] Hall, B.G. Lactose metabolism involving phospho-beta-galactosidase in Klebsiella (1979), J. Bacteriol., 138, 691-698.
[Calmes 1979] Calmes, R.; Brown, A.T. Regulation of lactose catabolism in Streptococcus mutans: purification and regulatory properties of phospho-beta-galactosidase (1979), Infect. Immun., 23, 68-79.
[Hengstenberg 1975] Hengstenberg, W.; Morse, M.L. 6-phospho-beta-D-Galactosidase (1975), Methods Enzymol., 42, 491-494.
[Johnson 1974] Johnson, K.G.; McDonald, I.J. beta-D-Phosphogalactoside galactohydrolase from Streptococcus cremoris HP: purification and enzyme properties (1974), J. Bacteriol., 117, 667-674.
[Premi 1972] Premi, L.; Sandine, W.E.; Elliker, P.R. Lactose-hydrolyzing enzymes of Lactobacillus species (1972), Appl. Microbiol., 24, 51-57.
[Hengstenberg 1970] Hengstenberg, W.; Penberthy, W.K.; Morse, M.L. Purification of the staphylococcal 6-phospho-beta-D-galactosidase (1970), Eur. J. Biochem., 14, 27-32.
[Witt 1992] Witt, E.; Stewart, G.C.; Hengstenberg, W. A new protein that replaces the use of secondary antibodies engineered from the two staphylococcal enzymes protein A and 6-phospho-beta-galactosidase (1992), Protein Eng., 5, 267-271.
[Witt 1993] Witt, E.; Frank, R.; Hengstenberg, W. 6-Phospho-beta-galactosidases of gram-positive and 6-phospho-beta-glucosidase B of gram-negative bacteria: comparison of structure and function by kinetic and immunological methods and mutagenesis of the lacG gene of Staphylococcus aureus (1993), Protein Eng., 6, 913-920.
[Staedtler 1995] Staedtler, P.; Hoenig, S.; Frank, R.; Withers, S.G.; Hengstenberg, W. Identification of the active site nucleophile in 6-phospho-beta-galactosidase from Staphylococcus aureus by labeling with synthetic inhibitors (1995), Eur. J. Biochem., 232, 658-663.
[Suzuki 1996a] Suzuki, M.; Saito, T.; Itoh, T. Purification and characterization of 6-phospho-beta-galactosidase from Lactobacillus gasseri JCM 1031 (1996), Biosci. Biotechnol. Biochem., 60, 139-141.
[Suzuki 1996b] Suzuki, M.; Saito, T.; Itoh, T. Coexistence of two kinds of 6-phospho-beta galactosidase in the cytosol of Lactobacillus gasseri JCM 1031 - purification and characterization of 6-phospho-beta-galactosidase II (1996), Biosci. Biotechnol. Biochem., 60, 708-710.
[Wiesmann 1997] Wiesmann, C.; Hengstenberg, W.; Schulz, G.E. Crystal structures and mechanism of 6-phospho-beta-galactosidase from Lactococcus lactis (1997), J. Mol. Biol., 269, 851-860.
[Thompson 2002] Thompson, J. Purification and some properties of phospho-beta-galactosidase from the Gram-negative oral bacterium Leptotrichia buccalis ATCC 14201 (2002), FEMS Microbiol. Lett., 214, 183-188.
[Schulte 2000] Schulte, D.; Hengstenberg, W. Engineering the active center of the 6-phospho-beta-galactosidase from Lactococcus lactis (2000), Protein Eng., 13, 515-518.
[Aleksandrzak-Piekarczyk 2005] Aleksandrzak-Piekarczyk, T.; Kok, J.; Renault, P.; Bardowski, J. Alternative lactose catabolic pathway in Lactococcus lactis IL1403 (2005), Appl. Environ. Microbiol., 71, 6060-6069.
[Yu 2007] Yu, Y.; Tangney, M.; Aass, H.C.; Mitchell, W.J. Analysis of the mechanism and regulation of lactose transport and metabolism in Clostridium acetobutylicum ATCC 824 (2007), Appl. Environ. Microbiol., 73, 1842-1850.
[Honda 2007] Honda, H.; Kataoka, F.; Nagaoka, S.; Kawai, Y.; Kitazawa, H.; Itoh, H.; Kimura, K.; Taketomo, N.; Yamazaki, Y.; Tateno, Y.; Saito, T. beta-Galactosidase, phospho-beta-galactosidase and phospho-beta-glucosidase activities in Lactobacilli strains isolated from human faeces (2007), Lett. Appl. Microbiol., 45, 461-466.
[Hill 2008] Hill, A.D.; Reilly, P.J. Computational analysis of glycoside hydrolase family 1 specificities (2008), Biopolymers, 89, 1021-1031.
[Fortina 2009] Fortina, M.G.; Ricci, G.; Borgo, F. A study of lactose metabolism in Lactococcus garvieae reveals a genetic marker for distinguishing between dairy and fish biotypes (2009), J. Food Prot., 72, 1248-1254.
[Lansky 2014] Lansky, S.; Zehavi, A.; Dann, R.; Dvir, H.; Belrhali, H.; Shoham, Y.; Shoham, G. Purification, crystallization and preliminary crystallographic analysis of Gan1D, a GH1 6-phospho-beta-galactosidase from Geobacillus stearothermophilus T1 (2014), Acta Crystallogr. Sect. F, 70, 225-231.
[Honda 2012] Honda, H.; Nagaoka, S.; Kawai, Y.; Kemperman, R.; Kok, J.; Yamazaki, Y.; Tateno, Y.; Kitazawa, H.; Saito, T. Purification and characterization of two phospho-?-galactosidases, LacG1 and LacG2, from Lactobacillus gasseri ATCC33323 (2012), J. Gen. Appl. Microbiol., 58, 11-17.
[Lansky 2017] Lansky, S.; Zehavi, A.; Belrhali, H.; Shoham, Y.; Shoham, G. Structural basis for enzyme bifunctionality - the case of Gan1D from Geobacillus stearothermophilus (2017), FEBS J., 284, 3931-3953 .
[Liu 2021] Liu, Y.; Wu, Z.; Zeng, X.; Weng, P.; Zhang, X.; Wang, C. A novel cold-adapted phospho-beta-galactosidase from Bacillus velezensis and its potential application for lactose hydrolysis in milk (2021), Int. J. Biol. Macromol., 166, 760-770.